Metabolome and transcriptome association analysis revealed key factors involved in melatonin mediated cadmium-stress tolerance in cotton
Metabolome and transcriptome association analysis revealed key factors involved in melatonin mediated cadmium-stress tolerance in cotton. Ling Li, et al. Front Plant Sci. 2022;13:995205. PMC9530903, F5

The network analysis of DEGs and DAMs in response to Cd stress and the addition of MT in cotton seedling leaves. (A) the correlation network of DEGs and DAMs involved in the pathway of valine, leucine and isoleucine degradation; (B) the correlation network of DEGs and DAMs involved in the pathway of ABC transporter; (C), the correlation network of DEGs and DAMs involved in the pathway of alpha-linolenic acid metabolism; ●The red circle represents DEGs; ♦the green square represents DAMs, the solid red line represents positive correlation, and the dashed black line represents negative correlation.
